MNXR180446: Lumped Isoleucine Synthesis

Reaction: (S)-3-methyl-2-oxopentanoate + NADP(+) + H2O = H(+) + (S)-2-ethyl-2-hydroxy-3-oxobutanoate + NADPH
Mass and charge balanced.
EC numbers: 1.1.1.86 (ketol-acid reductoisomerase (NADP(+))); 4.2.1.9 (dihydroxy-acid dehydratase)

The same reaction in each source database:
- ModelSEED rxn33937 (Lumped Isoleucine Synthesis; JM_Cre_247): NADPH + H+ + 2-Aceto-2-hydroxybutanoate = H2O + NADP + 3MOP
